Organism: Escherichia coli K-12 MG1655
EC: 1.17.5.3
Location: Periplasm
General function: Involved in formate dehydrogenase (NAD+) activity
Specific function: Formate dehydrogenase allows E.coli to use formate as major electron donor during anaerobic respiration, when nitrate is used as electron acceptor. The alpha subunit forms the active site

## Metabolites
Carbon dioxide; Formic acid; Hydrogen ion; Menaquinol 8; NAD; NADH; Ubiquinol-8; Ubiquinone-8

## Gene Ontology
Component: cell part; cytoplasm; intracellular part
Function: binding; catalytic activity; cation binding; electron carrier activity; formate dehydrogenase activity; ion binding; metal ion binding; molybdenum ion binding; oxidoreductase activity; oxidoreductase activity, acting on the aldehyde or oxo group of donors; oxidoreductase activity, acting on the aldehyde or oxo group of donors, NAD or NADP as acceptor; transition metal ion binding
Process: cellular metabolic process; cellular respiration; energy derivation by oxidation of organic compounds; generation of precursor metabolites and energy; metabolic process; oxidation reduction

## References
PMID 9097039, PMID 1834669, PMID 9278503, PMID 16738553, PMID 11884747, PMID 17218314

Protein: Formate dehydrogenase, nitrate-inducible, major subunit (fdnG, b1474, UniProt P24183); also called Anaerobic formate dehydrogenase major subunit, Formate dehydrogenase-N subunit alpha, FDH-N subunit alpha